CDC20-MAD2 complex
Homo sapiens, CORUM

The checkpoint protein Mad2 inhibits the activity of the anaphase promoting complex by sequestering Cdc20 until all chromosomes are aligned at the metaphase plate.

Functions: mitotic spindle assembly checkpoint signaling; anaphase-promoting complex-dependent catabolic process; regulation of cell cycle
Purification: x-ray crystallography
Reference: PMID 10700282

Subunits (2):
- CDC20 (cell division cycle 20): Cell division cycle protein 20 homolog; 1 copies
- MAD2L1 (mitotic arrest deficient 2 like 1): Mitotic spindle assembly checkpoint protein MAD2A; 1 copies
